Cysteine and methionine metabolism in Caenorhabditis elegans
Subsystem of Yilmaz2016 - Genome scale metabolic model - Caenorhabditis elegans (iCEL1273) (BioModels MODEL1604210000), a genome-scale metabolic model of Caenorhabditis elegans. It holds 29 reactions and 45 genes.

reaction | equation | compartment | EC | gene rule | PMID
RM02433: L-cysteate:2-oxoglutarate aminotransferase | L-Cysteate + 2-Oxoglutarate <-> 3-Sulfopyruvate + L-Glutamate | mitochondria | - | got-2.1 or got-2.2 | -
RM02619: 3-sulfino-L-alanine:2-oxoglutarate aminotransferase | 3-Sulfino-L-alanine + 2-Oxoglutarate + H+ <-> 3-Sulfinopyruvate + L-Glutamate | mitochondria | - | got-2.1 or got-2.2 | -
RMC0009: 3-sulfinopyruvate hydrolase | 3-Sulfinopyruvate + H2O -> H+ + Pyruvate + Sulfite | mitochondria | - | - | -
RM07136: L-sulfolactate dehydrogenase | NAD+ + L-sulfolactate <-> 3-Sulfopyruvate + H+ + NADH | mitochondria | - | mdh-1 or mdh-2 | -
RC03104: 3-Mercaptolactate:NAD+ oxidoreductase | 3-Mercaptolactate + NAD+ <-> H+ + Mercaptopyruvate + NADH | cytosol | - | ldh-1 | -
RC00895: L-Cysteine:2-oxoglutarate aminotransferase | L-Cysteine + 2-Oxoglutarate <-> Mercaptopyruvate + L-Glutamate | cytosol | - | got-1.1 or got-1.2 or got-1.3 or got-2.1 or got-2.2 | -
RC02619: 3-sulfino-L-alanine:2-oxoglutarate aminotransferase | 3-Sulfino-L-alanine + 2-Oxoglutarate + H+ <-> 3-Sulfinopyruvate + L-Glutamate | cytosol | - | got-1.1 or got-1.2 or got-1.3 | -
RC07396: 2-keto-4-methylthiobutyrate transamination | 2-keto-4-methylthiobutyrate + L-Glutamate -> 2-Oxoglutarate + L-Methionine | cytosol | - | tatn-1 | -
RC00177: ATP:L-methionine S-adenosyltransferase | ATP + H2O + L-Methionine -> S-Adenosyl-L-methionine + Phosphate + Diphosphate | cytosol | - | sams-1 or sams-3 or sams-4 or sams-5 | -
RC00178: S-adenosyl-L-methionine carboxy-lyase [(5-deoxy-5-adenosyl)(3-aminopropyl)methylsulfonium-forming] | S-Adenosyl-L-methionine + H+ -> S-Adenosylmethioninamine + CO2 | cytosol | - | smd-1 | -
RC01920: S-adenosylmethioninamine:putrescine 3-aminopropyltransferase | S-Adenosylmethioninamine + Putrescine -> 5-Methylthioadenosine + H+ + Spermidine | cytosol | - | spds-1 | -
RC01402: S-methyl-5-thioadenosine:phosphate S-methyl-5-thio-alpha-D-ribosyl-transferase | 5-Methylthioadenosine + Phosphate <-> 5-Methylthio-5-deoxy-D-ribose 1-phosphate + Adenine | cytosol | - | B0228.7 | -
RC04420: 5-methylthioribose-1-phosphate isomerase | 5-Methylthio-5-deoxy-D-ribose 1-phosphate <-> 5-Methylthio-5-deoxy-D-ribulose 1-phosphate | cytosol | - | C01G10.9 | -
RC07392: S-Methyl-5-thio-D-ribulose-1-phosphate hydro-lyase | 5-Methylthio-5-deoxy-D-ribulose 1-phosphate -> 2,3-diketo-5-methylthio-1-phosphopentane + H2O | cytosol | - | ZC373.5 | -
RCC0010: 5-(methylthio)-2,3-dioxopentyl-phosphate phosphohydrolase (isomerizing); 1,2-dihydroxy-5-(methylthio)pent-1-en-3-one:oxygen oxidoreductase (formate-forming) | 2,3-diketo-5-methylthio-1-phosphopentane + H2O + O2 -> 2-keto-4-methylthiobutyrate + Formate + 2 H+ + Phosphate | cytosol | - | F58H1.3 and (F42F12.4 or T01D1.4) | -
RC02869: S-adenosylmethioninamine:spermidine 3-aminopropyltransferase | S-Adenosylmethioninamine + Spermidine -> 5-Methylthioadenosine + H+ + Spermine | cytosol | - | spds-1 | -
RC00650: S-Adenosyl-L-methionine:L-homocysteine S-methyltransferase | S-Adenosyl-L-methionine + L-Homocysteine -> S-Adenosyl-L-homocysteine + L-Methionine + H+ | cytosol | - | T13G4.4 | -
RC00192: S-Adenosyl-L-homocysteine hydrolase | S-Adenosyl-L-homocysteine + H2O <-> Adenosine + L-Homocysteine | cytosol | - | ahcy-1 | -
RC00946: methionine synthase | 5-Methyltetrahydrofolate + L-Homocysteine -> H+ + L-Methionine + 5,6,7,8-Tetrahydrofolate | cytosol | - | metr-1 and mtrr-1 | -
RCC0009: 3-sulfinopyruvate hydrolase | 3-Sulfinopyruvate + H2O -> H+ + Pyruvate + Sulfite | cytosol | - | - | -
RC03105: 3-Mercaptopyruvate:cyanide sulfurtransferase | Mercaptopyruvate + Sulfite <-> Thiosulfate + Pyruvate | cytosol | - | mpst-1 or mpst-2 or mpst-3 or mpst-4 or mpst-5 or mpst-6 or mpst-7 | -
TCE5008: o-acetylserine transport | O-Acetyl-L-serine [extracellular] -> O-Acetyl-L-serine [cytosol] | several | - | ND | -
RC00897: O3-acetyl-L-serine:hydrogen-sulfide 2-amino-2-carboxyethyltransferase | O-Acetyl-L-serine + Hydrogen sulfide -> Acetate + L-Cysteine + H+ | cytosol | - | cyts-1 [F01D4.8] or F13B12.4 or F59A7.7 or T25D3.3 or cysl-1 or cysl-2 or cysl-3 or cysl-4 | -
RC03601: O3-Acetyl-L-serine acetate-lyase (adding hydrogen sulfide) | O-Acetyl-L-serine + Selenide <-> Acetate + Selenocysteine | cytosol | - | cyts-1 [F01D4.8] or F13B12.4 or F59A7.7 or T25D3.3 or cysl-1 or cysl-2 or cysl-3 or cysl-4 | -
RC00782: L-Cysteine hydrogen-sulfide-lyase (deaminating, pyruvate-forming) | L-Cysteine + H2O -> Hydrogen sulfide + Ammonium + Pyruvate | cytosol | - | cbl-1 or cth-1 or cth-2 | -
RC00893: L-Cysteine:oxygen oxidoreductase | L-Cysteine + O2 -> 3-Sulfino-L-alanine + 2 H+ | cytosol | - | cdo-1 | -
RCC0162: 3-mercaptolactate:cysteine reductase | L-Cysteine + 3-Mercaptolactate + NAD+ -> H+ + 3-mercaptolactate-cysteine disulfide + NADH | cytosol | - | unknown gene | -
Boundary reactions, cytosol, leaves the system: Spermidine; Spermine.